Organism: Streptococcus pyogenes serotype M1

Sub-pathway: 5-phospho-alpha-D-ribose 1-diphosphate from D-ribose 5-phosphate (route I)
Step 1 of 1: Ribose-phosphate pyrophosphokinase 1, gene prs1 (SPy_0020), UniProt P65243, EC 2.7.6.1
  D-ribose 5-phosphate + ATP = 5-phospho-alpha-D-ribose 1-diphosphate + AMP + H(+) [RHEA:15609]
  Cofactors: Mg(2+)
  Location: Cytoplasm
  Function: Involved in the biosynthesis of the central metabolite phospho-alpha-D-ribosyl-1-pyrophosphate (PRPP) via the transfer of pyrophosphoryl group from ATP to 1-hydroxyl of ribose-5-phosphate (Rib-5-P).
  Evidence for the pathway: by sequence model
Step 1 of 1: Putative ribose-phosphate pyrophosphokinase 2, gene prs2 (SPy_1123), UniProt Q99ZR0, EC 2.7.6.1
  D-ribose 5-phosphate + ATP = 5-phospho-alpha-D-ribose 1-diphosphate + AMP + H(+) [RHEA:15609]
  Cofactors: Mg(2+)
  Location: Cytoplasm
  Evidence for the pathway: by sequence model

Pathway: 5-phospho-alpha-D-ribose 1-diphosphate biosynthesis (metabolic intermediate biosynthesis) in Streptococcus pyogenes serotype M1.
